Complex: High-throughput cluster 301
Organism: Saccharomyces cerevisiae S288C
Source: YHTP2008, clusters from affinity purification and mass spectrometry

Subunits:
- SGN1
- YGR250C